L21_leader regulon
Bacillus clausii KSM-K16, RegPrecise 3

Biological process: Ribosome biogenesis
Regulator family: RF00559
Regulog: L21_leader - Bacillales
Regulator type: RNA regulatory element
Size: 3 genes in 1 operons
Method: comparative genomics reconstruction; positions are relative to the first gene's start codon

Regulated operons:
Operon rplU-ysxB-rpmA
  Element: AATGAACTTACAACC... at -87 (score 51.9)
  rplU (ABC2602): LSU ribosomal protein L21p
  ysxB (ABC2601): FIG139598: Potential ribosomal protein
  rpmA (ABC2600): LSU ribosomal protein L27p
